The Th17 pathway and its involvement in psoriatic disease
The Th17 axis in psoriatic disease: pathogenetic and therapeutic implications. Beatrice Marinoni, et al. Auto Immun Highlights. 2014 Jun;5(1):9-19. PMC4389010, F1

A schematic representation of the Th17 pathway and its involvement in psoriatic disease

Possible Homo sapiens genes, matched automatically to the figure's text: CD4, IL20, IL6, PDC, IL21, IL10, STAT3, CXCL1, CXCL3, CXCL6, CXCL5, CCL20, CXCL8, IFNE, MMP3
